Astroglial Hemichannels and Pannexons: The Hidden Link between Maternal Inflammation and Neurological Disorders
Astroglial Hemichannels and Pannexons: The Hidden Link between Maternal Inflammation and Neurological Disorders. Juan Prieto-Villalobos, et al. Int J Mol Sci. 2021 Sep;22(17):9503. PMC8430734, F3

Physiological and pathophysiological roles of astrocytic Cx43 hemichannels and Panx1 channels in the CNS. The top left panel represents a healthy astrocyte (in green) under physiological conditions. In this context, the physiological release of gliotransmitters (glutamate, D-serine, and ATP) via astrocytic Cx43 hemichannels and Panx1 channels, along with [Ca2+]i and purinergic receptor signaling, contributes to diverse biological brain processes (bottom left panel), including synaptic plasticity [,,,], neuronal oscillations [], food intake [], astroglial migration [], fear memory consolidation [], and behavior []. The top right panel shows a reactive astrocyte (in gray) in a pathophysiological scenario. Here, reactive astrogliosis depicted by hypertrophy of cellular processes is accompanied by persistent and exacerbated opening of Cx43 hemichannels and Panx1 channels in astrocytes (bottom right panel). The latter likely leads to cellular damage and dysfunction by different mechanisms. For example, Ca2+ influx via Cx43 hemichannels might activate phospholipase A2 and subsequently elicit the production of arachidonic acid and stimulation of the cyclooxygenase/lipoxygenase pathway. This response could then increase levels of free radicals, lipid peroxidation, and plasma membrane damage. In addition, Na+ and Cl− entry via Cx43 hemichannels/Panx1 channels could trigger cellular swelling due to a boosted influx of H2O via aquaporins. At the other end, the massive release of gliotransmitters via astrocytic Cx43 hemichannels and Panx1 channels might reduce the viability and function of healthy neighboring neurons. Indeed, a substantial body of evidence indicates that these channels contribute to the development of multiple CNS disorders and diseases, including Alzheimer’s disease [,], epilepsy [,], meningitis [], Parkinson’ disease [], HIV-induced dementia [,], stroke [,], intracerebral hemorrhage [], and spinal cord injury [,]. Solid lines depict fluxes of molecules through channels, whereas dashed lines indicate activation or induction.
